MNXR96764: Chloride transport via bicarbonate countertransport

Reaction: 2 hydrogencarbonate [side 1] + chloride [side 2] = 2 hydrogencarbonate [side 2] + chloride [side 1]
Mass and charge balanced. Transport between compartments.
Compounds:
- hydrogencarbonate (MNXM1094693; chebi:17544), CHO3, charge -1, SMILES [H]OC(=O)[O-]
- chloride (MNXM735978; chebi:17996), Cl, charge -1, SMILES [Cl-]

The same reaction in each source database:
- BiGG CLHCOtex (Chloride transport via bicarbonate countertransport): Chloride [cytosol] + 2 Bicarbonate [extracellular] = 2 Bicarbonate [cytosol] + Chloride [extracellular]
- Rhea 72207: 2 hydrogencarbonate(in) + chloride(out) = 2 hydrogencarbonate(out) + chloride(in)
- VMH HMR_6534: 2 Bicarbonate [cytosol] + Chloride [extracellular] => 2 Bicarbonate [extracellular] + Chloride [cytosol]
